Ortholog: V/A-type H+/Na+-transporting ATPase subunit K
KEGG ortholog K02124
Symbol: ATPVK, ntpK, atpK

Pathways:
Oxidative phosphorylation (map00190)
Metabolic pathways (map01100)

Modules:
V/A-type ATPase, prokaryotes (M00159)

Cross-references:
COG: COG0636
TC: 3.A.2.2 3.A.2.3

References:
Takase K et al. Sequencing and characterization of the ntp gene cluster for vacuolar-type Na(+)-translocating ATPase of Enterococcus hirae. J Biol Chem 269:11037-44 (1994) PMID:8157629
Kawano-Kawada M et al. Mutagenesis of the residues forming an ion binding pocket of the NtpK subunit of Enterococcus hirae V-ATPase. J Bacteriol 194:4546-9 (2012) doi:10.1128/JB.00714-12
